Coenzyme A biosynthesis in Corynebacterium aurimucosum (strain ATCC 700975 / DSM 44827 / CIP 107346 / CN-1) (Corynebacterium nigricans)

Class: Cofactor biosynthesis

Sub-pathway: CoA from (R)-pantothenate
Step 1 of 5: Pantothenate kinase, gene coaA (cauri_0928), UniProt C3PFC1, EC 2.7.1.33
  (R)-pantothenate + ATP = (R)-4'-phosphopantothenate + ADP + H(+) [RHEA:16373]
  Location: Cytoplasm
  Evidence for the pathway: by sequence model
